RNU6-173P (Homo sapiens): relations recorded in Comparative Toxicogenomics Database

RNU6-173P is affected by S-(1,2-dichlorovinyl)-L-cysteine [PMID 35811015]; lipopolysaccharide [PMID 35811015].